# 2S albumin-like cysteine protease inhibitor (UniProt C0HLT8, HMDBP13955); also called AaCI-2S

Organism: Araucaria angustifolia
Specific function: Cysteine protease inhibitor that likely functions in defense against insects by inhibiting cysteine proteases in the midgut of herbivore insects such as C.maculatus (PubMed:33266031). Selectively inhibits cathepsin L, as well as papain, ficin and bromelain with lower efficiency (PubMed:33266031). Shows antitumor activity, inhibiting the growth of prostate cancer cell lines PC3 and DU145, and the gastric cancer cell line Hs746T (PubMed:33266031). No activity against cathepsin B or serine proteases (trypsin, human plasma kallikrein and elastase) (PubMed:33266031).

## Associated metabolites
Bromelain

## References
PMID 33266031